A human signalling or metabolic network element (an asterisk marks a variant)

Definition:
[FAH*] Nitisinone -| HPD

Steps:
(1) [FAH*] Nitisinone ([N00709] Nitisinone (JAN/USAN/INN)) inhibits HPD.

Variants:
2184v1  FAH deficiency

Perturbants:
D05177  Nitisinone

Genes:
FAH; fumarylacetoacetate hydrolase (GeneID 2184)
HPD; 4-hydroxyphenylpyruvate dioxygenase (GeneID 3242)

This network is HPD inhibitior to downstream of deficinent FAH.
KEGG network element N10020, Homo sapiens
Type: Drug target

Network maps:
Phenylalanine and tyrosine metabolism (nt06016)
